Illustration of tomatine-containing mRNA vaccines against tumors and infectious diseases
PMC12517100

Candidate Homo sapiens genes, from OCR of the figure and alias matching: DHX29, IRF7, NOD1, CD86, CD80, CD4
